NPEPPS (aminopeptidase puromycin sensitive)
Signalling relations curated in SPIKE. Organism: Homo sapiens.

Interacts with: HLA-B (Y2H) [PMID 17145710]; PRKAB1 (Y2H) [PMID 17145710]; EIF6 (Y2H) [PMID 17145710, 17353931]; MCC (Y2H) [PMID 17145710]; CSH1 (Y2H) [PMID 17145710]; ARF6 (Y2H) [PMID 17145710]; TIMP2 (Y2H) [PMID 17145710]; TRAF6 (Y2H) [PMID 17145710]